Organism: Homo sapiens
Assembly: Homodimer

Components:
1. TERT (Telomerase reverse transcriptase, UniProt O14746), 2 copies
2. RNA URS00004A7003_9606, 2 copies

Disease: Causes a range of cancers when overexpressed.; Aplastic anemia (AA) [MIM:609135]: A form of anemia in which the bone marrow fails to produce adequate numbers of peripheral blood elements. It is characterized by peripheral pancytopenia and marrow hypoplasia.; Idiopathic pulmonary fibrosis [MIM:178500]: A lung disease characterized by shortness of breath, radiographically evident diffuse pulmonary infiltrates, and varying degrees of inflammation and fibrosis on biopsy. In some cases, the disorder can be rapidly progressive and characterized by sequential acute lung injury with subsequent scarring and end-stage lung disease.; Dyskeratosis congenita: A group of rare multisystem disorders caused by defective telomere maintenance. Clinical features are highly variable and include bone marrow failure, predisposition to malignancy, and pulmonary and hepatic fibrosis. The classic clinical triad of abnormal skin pigmentation, leukoplakia, and nail dystrophy is not always observed. Other features include premature graying of the hair, aplastic anemia, low platelets, osteoporosis, epiphora, dental abnormalities and testicular atrophy, among others. Early mortality is often associated with bone marrow failure, infections, fatal pulmonary complications, or malignancy.
EC: 2.7.7.49
Evidence: physical interaction evidence used in manual assertion (ECO:0000353); intact:EBI-8789396
References: PMID 22057212, PMID 11432839

Complex: Telomerase catalytic core complex
Complex Portal accession: CPX-17

A ribonucleoprotein complex essential for the replication of chromosome termini in most eukaryotes. Catalytic component of the telomerase holoenzyme complex whose main activity is the elongation of telomeres. Acts as a reverse transcriptase that adds simple sequence repeats to chromosome ends by copying a template sequence within the RNA component of the enzyme. Catalyzes the RNA-dependent extension of 3'-chromosomal termini with the 6-nucleotide telomeric repeat unit, 5'-TTAGGG-3'. The catalytic cycle involves primer binding, primer extension and release of product once the template boundary has been reached or nascent product translocation followed by further extension. Overexpressed telomerase results in telomere lengthening which may lead to cell immortalization and cancer cell pathogenesis.

Gene Ontology: telomere maintenance via recombination (GO:0000722); telomere maintenance via telomerase (GO:0007004); telomerase catalytic core complex (GO:0000333); telomerase activity (GO:0003720)